One subsystem of iECSF_1327, a genome-scale metabolic model of Escherichia coli SE15: 2 reactions and 4 genes.

1. Penicillin transport via outer membrane porin
   Penicillin G [extracellular space] <=> Penicillin G [periplasm]
   Genes: ECSF_0244 or ECSF_0850 or ECSF_1329 or ECSF_2097
   MetaNetX MNXR102484

2. 6 aminopenicillanic acid transport via outer membrane porin
   6 Aminopenicillanic acid [extracellular space] <=> 6 Aminopenicillanic acid [periplasm]
   Genes: ECSF_0244 or ECSF_0850 or ECSF_1329 or ECSF_2097
   MetaNetX MNXR95094

Subsystem: penicillin breakdown